Pathway figure: IL-10-mediated modulation of myeloid cells
Paper: Interleukin-10-Producing DC-10 Is a Unique Tool to Promote Tolerance Via Antigen-Specific T Regulatory Type 1 Cells. Michela Comi, et al. Front Immunol. 2018;9:682. PMC5900789, F1
Automatic matches of the figure's words to Homo sapiens gene names (unchecked): MYD88, TYK2, JAK1, MIR146B, MIR155, MIR187, STAT1, STAT3, MITF, GPNMB, IRF3, BCL3, NFIL3, TF, SOCS3, CD80, CD86, HLA-G, IL10RA, CD14, TLR4

Caption: IL-10-mediated modulation of myeloid cells. IL-10 binds to a tetrameric receptor consisting of two IL-10Rα and two IL-10Rβ subunits. 1. IL-10/IL-10R interaction leads to JAK1 and TYK2 phosphorylation and the consequent STAT3 and STAT1 phosphorylation. P-STATs, and in particular P-STAT3, dimerizes and translocates to the nucleus, where it promotes the transcription of specific molecules (i.e., SOCS3) or transcription factors (i.e., BCL3 and NFIL3), and inhibits the transport of MHC class II to the plasma membrane. 2. IL-10 signaling inhibits LPS-mediated activation of IKK that in turn prevents NF-kB-p65/p50 nuclear translocation and the expression of pro-inflammatory cytokine. In parallel, IL-10 promotes the selective NF-kB-p50/p50 nuclear translocation, which concurs in downregulating pro-inflammatory cytokine expression, and, in association with BCL3, promotes IL-10 expression. 3. IL-10 inhibits PI3K/Akt pathway that prevents LPS-mediated activation of MyD88, resulting in the inhibition of the expression of IRF-3 and IRF-8. 4. IL-10-mediated inhibition of PI3K/Akt pathway leads to GSK3β and MITF activation, responsible for the upregulation of the transcription of GPNMB. 5. IL-10 downmodulates LPS-induced expression of miR155, which directly inhibits SHIP1 and favors the negative regulation of TLR4 signaling by counteracting PI3K activity. 6. IL-10 enhances LPS-mediated induction of miR146b and miR187, which post-transcriptionally regulate mRNA encoding for TNF-α and reduce IL-6 and IL-12p40 transcription via inhibition of the transcription factor IkB. TYK, tyrosine kinase; JAK, Janus kinase; PI3K, phosphoinositide 3-kinase; Akt, protein kinase B; MyD88, myeloid differentiation primary response 88; STAT, signal transducer and activator of transcription; IKK, IkB kinase; NF-kB, nuclear factor kappa-light-chain-enhancer of activated B cells; GSK3β, glycogen synthase kinase 3 beta; MITF, microphthalmia-associated transcription factor; MAPK, mitogen-activated protein kinase; SHIP1, SH-2 containing inositol 5′ polyphosphatase 1; Bcl3, B-cell lymphoma 3-encoded protein; NFIL3, nuclear factor interleukin 3; TFs, unknown transcription factors; SOCS, suppressor of cytokine signaling; GPNMB, glycoprotein NMB; HO-1, heme-oxygenase-1; ILT, immunoglobulin-like transcript; IRF, interferon regulatory factor; IL-10R, IL-10 receptor.
